cnnm2b (ZFIN:ZDB-GENE-090311-26)
GO-CAM causal activity model. Organism: Danio rerio.

Annotated activities:
- cnnm2b acts causally upstream of or within magnesium ion homeostasis [PMID 24699222]
- cnnm2b acts causally upstream of or within brain development [PMID 24699222]